Possible Homo sapiens genes, matched automatically to the figure's text: CGA, LHB, TBXAS1

Caption: The betalain biosynthetic pathway. A schematic showing the enzymatic and spontaneous reactions that form the specialised metabolites, betalains. The focus of this study is l‐DOPA 4,5‐dioxygenase (DODA; highlighted in red) which catalyses the formation of betalamic acid, the core chromophore of betalain pigments, from l ‐3,4‐dihydroxyphenylalanine (l‐DOPA). This figure was adapted from Timoneda et al. ().
Paper: Evolution of l‐DOPA 4,5‐dioxygenase activity allows for recurrent specialisation to betalain pigmentation in Caryophyllales. Hester Sheehan, et al. New Phytol. 2020 Aug;227(3):914-929. PMC7384185, Figure 1
Pathway figure: Betalain biosynthetic pathway
